Reaction: S-adenosyl-L-homocysteine + tRNA containing 2'-O-methylguanosine = S-adenosyl-L-methionine + tRNA guanine
Not balanced or not checked.

The same reaction in each source database:
- ModelSEED: S-Adenosyl-L-methionine + tRNA guanine = S-Adenosyl-homocysteine + H+ + tRNA containing 2'-O-methylguanosine

Names: S-Adenosyl-L-methionine:tRNA (guanosine-2'-O-)-methyltransferase; R02917; tRNA (guanosine(18)-2'-O)-methyltransferase
EC numbers: 2.1.1.34 (tRNA (guanosine(18)-2'-O)-methyltransferase)
Source identifiers: ModelSEED rxn11564
MetaNetX MNXR147911
